EC 3.4.22.32: stem bromelain

Reaction catalysed:
- Broad specificity for cleavage of proteins, but strong preference for Z-Arg-Arg-|-NHMec among small molecule substrates
Other names: bromelain
Comments:
- The most abundant of cysteine endopeptidases of the stem of the pineapple plant, Ananas comosus.
- Distinct from the bromelain found in the pineapple fruit (EC 3.4.22.33).
- Scarcely inhibited by chicken cystatin and also very slowly inactivated by E-64.
- Belongs to peptidase family C1.
- Formerly EC 3.4.4.24 and EC 3.4.22.4.
Class: Hydrolases (EC 3.-.-.-) > Acting on peptide bonds (peptidases) (EC 3.4.-.-) > Cysteine endopeptidases (EC 3.4.22.-)

Swiss-Prot proteins (1 in 1 organisms):
- Ananas comosus (Pineapple) (Ananas ananas): P14518
